Type: peptide

Targets:
GPRC5A [GPRC5A] (agonist; pKd 7.2; human; PMID 42302104)
GPRC5B [GPRC5B] (agonist; pKd 8.3; human; PMID 42302104)

Ligand: lymphocyte antigen 86